LINC01239 (Homo sapiens): relations recorded in Comparative Toxicogenomics Database

LINC01239 is affected by Aflatoxin B2 alpha [PMID 30157460]; O-methyleugenol [PMID 32234424]; aflatoxin B1 [PMID 32234424]; aristolochic acid A [PMID 33212167]; benzo[a]pyrene [PMID 32234424]; cisplatin [PMID 27392435]; diallyl disulfide [PMID 36758788]; sodium arsenite [PMID 34032870].